Automatic matches of the figure's words to Homo sapiens gene names (unchecked): PTEN, ANK1, PDGFRB, PIK3R1
Automatic matches of the figure's words to Mus musculus gene names (unchecked): Pten, Mir486, Ank1, Pdgfrb, Pik3r1

Caption: miR-486 is an important regulator of PTEN/AKT signaling in normal and dystrophic muscle. Schematic of miR-486 regulation of PTEN/AKT pathway upstream and downstream signaling components in skeletal muscle is shown. Regulation of the PTEN/AKT pathway in turn regulates FOXO1, which is a well-characterized regulator of p21 and p27 in skeletal muscle.
Paper: Regulation of DMD pathology by an ankyrin-encoded miRNA. Matthew S Alexander, et al. Skelet Muscle. 2011;1:27-27. PMC3188430, F7
Pathway figure: miR-486 is an important regulator of PTEN/AKT signaling in normal and dystrophic muscle
